Organism: Solanum tuberosum (Potato)

Member: Glucose-1-phosphate adenylyltransferase large subunit 1, gene AGPS1, UniProt Q00081, EC 2.7.7.27
  alpha-D-glucose 1-phosphate + ATP + H(+) = ADP-alpha-D-glucose + diphosphate [RHEA:12120]
  Regulation: Activated by 3'phosphoglycerate, inhibited by orthophosphate. Allosteric regulation.
  Location: Plastid, chloroplast. Plastid, amyloplast
Member: Glucose-1-phosphate adenylyltransferase large subunit 2, chloroplastic/amyloplastic, gene AGPS2, UniProt P55242, EC 2.7.7.27
  alpha-D-glucose 1-phosphate + ATP + H(+) = ADP-alpha-D-glucose + diphosphate [RHEA:12120]
  Regulation: Activated by 3'phosphoglycerate, inhibited by orthophosphate. Allosteric regulation.
  Location: Plastid, chloroplast. Plastid, amyloplast
Member: Glucose-1-phosphate adenylyltransferase large subunit 3, chloroplastic/amyloplastic, gene AGPS3, UniProt P55243, EC 2.7.7.27
  alpha-D-glucose 1-phosphate + ATP + H(+) = ADP-alpha-D-glucose + diphosphate [RHEA:12120]
  Regulation: Activated by 3'phosphoglycerate, inhibited by orthophosphate. Allosteric regulation.
  Location: Plastid, chloroplast. Plastid, amyloplast
  Function: This protein plays a role in synthesis of starch. It catalyzes the synthesis of the activated glycosyl donor, ADP-glucose from Glc-1-P and ATP.
Member: Glucose-1-phosphate adenylyltransferase small subunit, chloroplastic/amyloplastic, UniProt P23509, EC 2.7.7.27
  alpha-D-glucose 1-phosphate + ATP + H(+) = ADP-alpha-D-glucose + diphosphate [RHEA:12120]
  Regulation: Activated by 3'phosphoglycerate, inhibited by orthophosphate. Allosteric regulation.
  Location: Plastid, chloroplast. Plastid, amyloplast
Member: Fructokinase, UniProt P37829, EC 2.7.1.4
  D-fructose + ATP = D-fructose 6-phosphate + ADP + H(+) [RHEA:16125]
Member: Soluble starch synthase 1, chloroplastic/amyloplastic, UniProt P93568, EC 2.4.1.21
  [(1->4)-alpha-D-glucosyl](n) + ADP-alpha-D-glucose = [(1->4)-alpha-D-glucosyl](n+1) + ADP + H(+) [RHEA:18189]
  Location: Plastid, chloroplast. Plastid, amyloplast
Member: 1,4-alpha-glucan-branching enzyme, gene SBE1, UniProt P30924, EC 2.4.1.18
  Transfers a segment of a (1->4)-alpha-D-glucan chain to a primary hydroxy group in a similar glucan chain.
  Location: Plastid, chloroplast. Plastid, amyloplast
Member: Granule-bound starch synthase 2, chloroplastic/amyloplastic, gene SS2, UniProt Q43847, EC 2.4.1.21
  [(1->4)-alpha-D-glucosyl](n) + ADP-alpha-D-glucose = [(1->4)-alpha-D-glucosyl](n+1) + ADP + H(+) [RHEA:18189]
  Location: Plastid, chloroplast. Plastid, amyloplast
Member: Soluble starch synthase 3, chloroplastic/amyloplastic, gene SS3, UniProt Q43846, EC 2.4.1.21
  [(1->4)-alpha-D-glucosyl](n) + ADP-alpha-D-glucose = [(1->4)-alpha-D-glucosyl](n+1) + ADP + H(+) [RHEA:18189]
  Location: Plastid, chloroplast. Plastid, amyloplast
Member: Granule-bound starch synthase 1, chloroplastic/amyloplastic, gene WAXY, UniProt Q00775, EC 2.4.1.242
  an NDP-alpha-D-glucose + [(1->4)-alpha-D-glucosyl](n) = [(1->4)-alpha-D-glucosyl](n+1) + a ribonucleoside 5'-diphosphate + H(+) [RHEA:15873]
  Location: Plastid, chloroplast. Plastid, amyloplast

Pathway: starch biosynthesis (glycan biosynthesis) in Solanum tuberosum (Potato).
